Caption: Hyperlipidemia and hyperuricemia increase the production of ROS and oxidative stress. Oxidative stress activates the P38MAPK, ERK, and JNK signaling pathways, which then leads to injury of tubular epithelial cells and accelerated progression of CKD
Paper: Role of Metabolic Abnormalities During the Progression of Chronic Kidney Disease and Preventive Strategies. Dongqing Zha, et al. Int J Med Sci. 2025;22(14). PMC12434826, F1
Pathway figure: Hyperlipidemia and hyperuricemia increase the production of ROS and oxidative stress
